MNXR186960: reaction in the MetaNetX namespace

Reaction: indol-3-ylmethylisothiocyanate-[gamma-Glu-Cys} + H2O = indol-3-ylmethylisothiocyanate-L-cysteine + H(+) + L-glutamate
Mass and charge balanced.
Compounds:
- indol-3-ylmethylisothiocyanate-[gamma-Glu-Cys} (MNXM1100437; metacycM:CPD-21172), C18H21N4O5S2, charge -1, SMILES [NH3+][C@@H](CCC(=O)N[C@@H](CSC(=S)NCC1=CNC2=C1C=CC=C2)C(=O)[O-])C(=O)[O-]
- H2O (WATER; mnx:WATER), H2O, charge 0, SMILES [H]O[H]
- indol-3-ylmethylisothiocyanate-L-cysteine (MNXM1100699; seedM:cpd33884), C13H14N3O2S2, charge -1, SMILES [NH3+][C@@H](CSC(=S)[N-]CC1=CNC2=CC=CC=C12)C(=O)[O-]
- H(+) (MNXM1; mnx:PROTON), H, charge 1, SMILES [H+]
- L-glutamate (MNXM741173; chebi:29985), C5H8NO4, charge -1, SMILES [NH3+][C@@H](CCC(=O)[O-])C(=O)[O-]

The same reaction in each source database:
- ModelSEED rxn46594: H2O + indol-3-ylmethylisothiocyanate-[gamma-Glu-Cys} = L-Glutamate + H+ + indol-3-ylmethylisothiocyanate-L-cysteine
